A drug

Properties
  Formula: C21H27N5
  Exact mass: 349.2266
  Mol weight: 349.47

Efficacy
  Antineoplastic, Chemokine receptor type 4 (CXCR4) antagonist

Diseases
  WHIM syndrome

Targets
  CXCR4 (CD184)

Pathways of the targets
  Cytokine-cytokine receptor interaction (hsa04060)
  Chemokine signaling pathway (hsa04062)

Metabolism
  Enzyme: CYP3A4; CYP2D6

Class
  Metabolizing enzyme substrate
  DG01644  CYP2D6 substrate
  DG01633  CYP3A/CYP3A4 substrate
  DG02913  CYP3A4 substrate

This drug is Mavorixafor (USAN).
KEGG drug D11510
Also called: Xolremdi (TN)

Classification
  Anatomical Therapeutic Chemical (ATC) classification > L ANTINEOPLASTIC AND IMMUNOMODULATING AGENTS > L03 IMMUNOSTIMULANTS > L03A IMMUNOSTIMULANTS > L03AX Other immunostimulants > L03AX24 Mavorixafor
  USP drug classification > Blood Products and Modifiers > Blood Products and Modifiers, Other > Mavorixafor
  Drug groups > Metabolizing enzyme substrate > DG01644  CYP2D6 substrate
  Drug groups > Metabolizing enzyme substrate > DG01633  CYP3A/CYP3A4 substrate > DG02913  CYP3A4 substrate
  Target-based classification of drugs > Signaling molecules and receptors > Cytokine receptors > Chemokine receptors > CXCR4 (CD184)
  New drug approvals in the USA [br08319.html] > New molecular entities and new therapeutic biological products
  New drug approvals in the USA, Europe and Japan [br08328.html] > Approval dates by FDA, EMA and PMDA
  Drug metabolizing enzymes and transporters [br08309.html] > Drug metabolizing enzymes

Comment
  leukocyte mobilization
  Same as: C20266
  ATC code: L03AX24
  Product: D11510<US>

Cross-references
  CAS: 558447-26-0
  PubChem: 384585486
